Data on one enzyme class from the literature (BRENDA)
Reaction: 4-nitrobenzoyl-CoA + malonyl-CoA + 6 (S)-methylmalonyl-CoA + 6 NADPH + 4 H+ = demethyldeoxyspectinabilin + 7 CO2 + 8 CoA + 6 NADP+ + 5 H2O

Substrates and products:
- 4-nitrobenzoyl-CoA + malonyl-CoA + 6 (S)-methylmalonyl-CoA + 6 NADPH + 4 H+ -> demethyldeoxyspectinabilin + 7 CO2 + 8 CoA + 6 NADP+ + 5 H2O; Streptomyces orinoci, Streptomyces spectabilis [Traitcheva 2007, Choi 2010]

Function:
- physiological function (enzyme generates the backbone of the antibiotic spectinabilin. It is composed of 6 modules and is encoded by four genes. The enzyme extends 4-nitrobenzoyl-CoA by 6 molecules of (S)-methylmalonyl-CoA and a single molecule of malonyl-CoA. The first module (encoded by norA) is used twice in an iterative fashion, so that the seven Claisen condensation reactions are catalysed by only six modules. The iteration becomes possible by the transfer of the [acp]-bound polyketide intermediate back to the ketosynthase (KS) domain on the opposite polyketide synthase strand (polyketides are homodimeric). Comparison of Stretomyces thiolueus aureothin and Streptomyces orinoci neoaureothin gene clusters and enzymes); Streptomyces orinoci [Traitcheva 2007]
- physiological function (the polyketidsynthase system consists of 4 subunits. SpnA is an iterative modular type I polyketide synthase. Six PKS modules of the spectinabilin cluster catalyze seven rounds of elongation and reduction. SpnA' is a biomodular protein of the same domain architecture of SpnA (ketosynthase, acyl transferase, dehydratase, ketoreductase and acyl carrier protein), which is responsible for two successive unsaturated chain elongation steps using methylmalonyl-CoA. SpnB contains a sequence of malonyl-CoA specificity in the AT domain, which leads to a full reduction of the beta-keto group after condensation of malonyl-coA.7 SpnC carries two modules of ketosynthase, acyl transferase, and acyl carrier protein domains and a C-terminal thioesterase domain and catalyzes the last two Claisen condensations); Streptomyces spectabilis [Choi 2010]

Enzyme: EC 2.3.1.290: spectinabilin polyketide synthase system.
Class: Transferases > Acyltransferases > Transferring groups other than aminoacyl groups
Synonyms: norAA'BC, spectinabilin polyketide synthase complex
Protein:
- Streptomyces spectabilis [Choi 2010]
- norA (B4ER92), norA' (B4ER95), norB (B4ER96), norC (B4ER97) (B4ER92 i.e. subunit NorA, B4ER95 i.e. subunit NorA', B4ER96 i.e. subunit NorB, B4ER97 i.e. subunit NorC); Streptomyces orinoci [Traitcheva 2007]

References:
[Traitcheva 2007] Traitcheva, N.; Jenke-Kodama, H.; He, J.; Dittmann, E.; Hertweck, C. Non-colinear polyketide biosynthesis in the aureothin and neoaureothin pathways An evolutionary perspective (2007), ChemBioChem, 8, 1841-1849 .
[Choi 2010] Choi, Y.; Johannes, T.; Simurdiak, M.; Shao, Z.; Lu, H.; Zhao, H. Cloning and heterologous expression of the spectinabilin biosynthetic gene cluster from Streptomyces spectabilis (2010), Mol. Biosyst., 6, 336-338 .